choline trimethylamine-lyase
KEGG ortholog K20038
Symbol: cutC
EC: 4.3.99.4

Functional classification
  KEGG Orthology (KO) > Not Included in Pathway or Brite > Unclassified: metabolism > Enzymes with EC numbers
  Enzymes > 4. Lyases > 4.3  Carbon-nitrogen lyases > 4.3.99  Other carbon-nitrogen lyases > 4.3.99.4  choline trimethylamine-lyase

Cross-references
  COG: COG1882

References
  Craciun S and Balskus EP. Microbial conversion of choline to trimethylamine requires a glycyl radical enzyme. Proc Natl Acad Sci U S A 109:21307-12 (2012) doi:10.1073/pnas.1215689109
